# PDLIM4
Organism: Homo sapiens
Identifier: P50479
Protein name: PDZ and LIM domain protein 4

Regulation collected from pathway and interaction resources:
1. PTPN13 (Tyrosine-protein phosphatase non-receptor type 13) activates PDLIM4 [HINT, HPRD, Wang; PMID 10826496, 9487134, 11884147, 15663004]
2. AR (Androgen receptor) regulates transcription of PDLIM4 [HTRIdb; PMID 20610535]
3. Binding partners, no direction known: RBPMS [HPRD, SPIKE; PMID 16189514, 16713569]; TRIP6 [HPRD, SPIKE; PMID 10826496, 16713569]; ZNF408 [HPRD, SPIKE; PMID 15231747, 16189514]

Intercellular roles and location: intracellular
NetPath pathways: Epidermal growth factor receptor (EGFR)